# BEST1 (bestrophin 1)

Organism: Homo sapiens
Source: PhosphoSitePlus regulatory sites

Modified sites with a known effect (2):
- Y227 phosphorylation: QCGHLYAyDWISIPL | domain Bestrophin | function: intracellular localization | note: Basolateral localization and delivery | PMID 23880862
- S358 phosphorylation: SAQFRRAsFMGSTFN | function: activity, induced; molecular association, regulation; intracellular localization | protein binding: 14-3-3 gamma (induced) | note: glutamate release from hippocampal astrocyte; S358E mutation prevents channel rundown ;  whole-cell current and surface expression of Best1 channel in astrocytes | PMID 19635817; 29121962

Protein type: Channel, chloride; Membrane protein, integral; Membrane protein, multi-pass; Transporter; Transporter, ion channel
UniProt: O76090
